Organism: Escherichia coli K-12 MG1655
Location: Cell inner membrane; Multi-pass membrane protein
General function: Involved in transporter activity
Specific function: Part of the ABC transporter complex thiBPQ involved in thiamine import. Probably responsible for the translocation of the substrate across the membrane

Metabolites:
Adenosine triphosphate; ADP; Hydrogen ion; Phosphate; Thiamine; Water

Gene Ontology:
Component: cell part; cell wall; external encapsulating structure; Gram-negative-bacterium-type cell wall; integral to membrane; intrinsic to membrane; membrane; membrane part; peptidoglycan-based cell wall
Function: transporter activity
Process: establishment of localization; transport

References:
PMID 9278503, PMID 15919996, PMID 16738553, PMID 9535878, PMID 1630901

Protein: Thiamine transport system permease protein thiP (thiP, b0067, UniProt P31549)